Organism: Homo sapiens

Components:
TRAF3 (TNF receptor-associated factor 3, UniProt Q13114)
STING1 (Stimulator of interferon genes protein, UniProt Q86WV6)
TBK1 (Serine/threonine-protein kinase TBK1, UniProt Q9UHD2)

EC: 2.7.11.1
Reactome: R-HSA-3249399, R-HSA-3249391
PDB structures: 6o8b
Evidence: biological system reconstruction evidence based on inference from background scientific knowledge used in manual assertion (ECO:0005547)
References: PMID 24622840

Complex: STING-TRAF3-TBK1 complex
Complex Portal accession: CPX-6018

Serine/threonine-kinase complex that, in response to viral infection, phosphorylates IRF3 (Q14653) to activate type I IFN production.

Gene Ontology: protein serine/threonine kinase activity (GO:0004674); serine/threonine protein kinase complex (GO:1902554); defense response to virus (GO:0051607)